Activation, myristolyation of BID and translocation to mitochondria
Signed pathway graph from Reactome. Organism: Homo sapiens.
Genes (3): BID, GZMB, NMT1

Caspase-8 dimer activates or gives rise to (+) BID
GZMB activates or gives rise to (+) BID
NMT1 activates or gives rise to (+) BID
BID activates or gives rise to (+) BID